Aipl1 (MGI:MGI:2148800)
Organism: Mus musculus
Type: Gene Ontology causal activity model

Annotated activities:
- Aipl1 has farnesylated protein binding [GO_REF:0000008]
- Aipl1 acts causally upstream of or within regulation of opsin-mediated signaling pathway [PMID 15365178]
- Aipl1 acts causally upstream of or within protein farnesylation [GO_REF:0000008]
- Aipl1 acts causally upstream of or within retina homeostasis [PMID 15365173]
- Aipl1 acts causally upstream of or within phototransduction, visible light (occurs in retina) [PMID 15365173]
- Aipl1 acts causally upstream of or within negative regulation of apoptotic process [PMID 15365178]
Other statements:
- Aipl1 (located in cytoplasm) [GO_REF:0000008]
- Aipl1 (located in nucleus) [GO_REF:0000008]
- Aipl1 (located in photoreceptor inner segment (part of retina)) [PMID 14555765]